Organism: Homo sapiens
Source: PhosphoSitePlus regulatory sites

Modified sites with a known effect (4):
- T101 phosphorylation: RAALVGGtTMIIDHV | domain Amidohydro_1 | process: cell cycle regulation | PMID 19799413
- T102 phosphorylation: AALVGGTtMIIDHVV | domain Amidohydro_1 | process: cell cycle regulation | PMID 19799413
- T509 phosphorylation: PVYEVPAtPKYATPA | process: cytoskeletal reorganization | note: Phosphorylation induces  increased density of synaptic clusters and neurite projection. | PMID 18003833
- S522 phosphorylation: PAPSAKSsPSKHQPP | process: cytoskeletal reorganization | note: Phosphorylation induces  increased density of synaptic clusters and neurite projection. | PMID 18003833

Protein: CRMP1 (collapsin response mediator protein 1)
Protein type: Cell development/differentiation; Cytoskeletal; Hydrolase
UniProt: Q14194
